Understanding Intellectual Disability through Rasopathies
Understanding Intellectual Disability through Rasopathies. San Martín Alvaro, et al. J Physiol Paris. ;108(0):232-239. PMC4240771, F2

The activation of multiple receptors and complementary pathways are needed. The excitatory neurotransmitter glutamate over spines produces receptor activation, which in turn generates neuron depolarization and Ca2+ influx, through NMDA receptor and VSCC. Ca2+ activates many process, among them, Ca2+/Calmodulin (Ca2+/CaM) complex and RAS activation. Ca2+/CaM together with dopamine activate AC, increasing cAMP levels, which recruits and activates PKA. Activation of RAS, by Ca2+-dependent and growth factor-dependent mechanisms, can activates ERK through MEK1/2 and PKB through PI3K. mGluRs are able to activate PKC through PLC/DAG pathway. All these signaling pathways seem to be important for Erk activity, including nuclear and cytosolic activities (represented by a box) like AMPAR exocytosis regulation and Rsk2 phosphorylation. In the nucleus ERK and other kinases (Rsk2 and CaMKIV) phosphorylate and activate the cAMP response element-binding (CREB).
